Reaction: 2-Dehydropantoate + NADPH <-> (R)-Pantoate + NADP+ (SABIO-RK)

Escherichia coli: 2-dehydropantoate 2-reductase (EC 1.1.1.169).
  2-Dehydropantoate + NADPH => (R)-Pantoate + NADP+; rate law Michaelis-Menten; recombinant; pH 7.5, 25 °C; concentration(2-Dehydropantoate) 0.001 M, Km(NADPH) 4e-06 ± 4e-07 M, concentration(NADPH) 0 to 0.0002 M, Vmax 0.0002333 ± 6.667e-06 mol s^-1 g^-1